hexabromocyclododecane
Oryzias melastigma, Comparative Toxicogenomics Database, MeSH C089796

Hexabromocyclododecane results in decreased expression of protein:
- 1-SF, CCDC106, FABP7, RSRC1, SFMBT2, VTG2 (PMID 24780359)

Hexabromocyclododecane results in increased activity of protein:
- CASP3, CASP8, CASP9 (PMID 24780359)

Hexabromocyclododecane results in increased expression of mRNA:
- IL1B, TNF, TP53 (PMID 24780359)

Hexabromocyclododecane results in increased expression of protein:
- TP53 (PMID 24780359)

Effects on cell and tissue processes:
- hexabromocyclododecane results in increased regulation of apoptotic process, in Embryo, Nonmammalian, Heart (PMID 24780359)
